MNXR182074: quinone reductase

Reaction: NADH + menaquinone-1 = (2E)-geranylhydroquinone + NAD(+)
Not balanced or not checked.
EC numbers: 1.6.5.2 (NAD(P)H dehydrogenase (quinone))

The same reaction in each source database:
- ModelSEED rxn36835 (quinone reductase; DT-diaphorase; NAD(P)H dehydrogenase; NAD(P)H dehydrogenase (quinone); NAD(P)H menadione reductase; NAD(P)H-quinone dehydrogenase; NAD(P)H-quinone oxidoreductase; NAD(P)H2 dehydrogenase (quinone); NAD(P)H: (quinone-acceptor)oxidoreductase; NAD(P)H: menadione oxidoreductase; NAD(P)H:(quinone-acceptor) oxidoreductase; NAD(P)H:quinone oxidoreductase; NADH-menadione reductase; NQO1; NQOR-RXN.c.metaexp.CPD-9319_CPD0-1367_NAD_NADH; QR1; dehydrogenase, reduced nicotinamide adenine dinucleotide (phosphate, quinone); diaphorase; flavoprotein NAD(P)H-quinone reductase; menadione oxidoreductase; menadione reductase; naphthoquinone reductase; p-benzoquinone reductase; phylloquinone reductase; reduced NAD(P)H dehydrogenase; reduced nicotinamide-adenine dinucleotide (phosphate) dehydrogenase; viologen accepting pyridine nucleotide oxidoreductase; vitamin K reductase; vitamin-K reductase): NADH + 5 H+ + 2-methyl-3-(3-methyl-2-butenyl)naphthoquinone = NAD + Geranylhy droquinone
- ModelSEED rxn36913 (quinone reductase; DT-diaphorase; NAD(P)H dehydrogenase; NAD(P)H dehydrogenase (quinone); NAD(P)H menadione reductase; NAD(P)H-quinone dehydrogenase; NAD(P)H-quinone oxidoreductase; NAD(P)H2 dehydrogenase (quinone); NAD(P)H: (quinone-acceptor)oxidoreductase; NAD(P)H: menadione oxidoreductase; NAD(P)H:(quinone-acceptor) oxidoreductase; NAD(P)H:quinone oxidoreductase; NADH-menadione reductase; NQO1; NQOR-RXN.d.metaexp.CPD-9319_CPD0-1367_NAD_NADH; QR1; dehydrogenase, reduced nicotinamide adenine dinucleotide (phosphate, quinone); diaphorase; flavoprotein NAD(P)H-quinone reductase; menadione oxidoreductase; menadione reductase; naphthoquinone reductase; p-benzoquinone reductase; phylloquinone reductase; reduced NAD(P)H dehydrogenase; reduced nicotinamide-adenine dinucleotide (phosphate) dehydrogenase; viologen accepting pyridine nucleotide oxidoreductase; vitamin K reductase; vitamin-K reductase): NADH + 5 H+ + 2-methyl-3-(3-methyl-2-butenyl)naphthoquinone = NAD + Geranylhy droquinone
